Schematic view of microglial activation and cross-talks between microglia and other immune factors in the pathogenesis of Parkinson’s disease
Pharmacological Targeting of Microglial Activation: New Therapeutic Approach. Cai-Yun Liu, et al. Front Cell Neurosci. 2019;13:514. PMC6877505, F1

Schematic view of microglial activation and cross-talks between microglia and other immune factors in the pathogenesis of Parkinson’s disease. With regard to PD pathogenesis, microglial activation and microglia-mediated inflammatory responses play essential roles. The M1 polarized state can be induced by TNF-α, IFN-γ, and LPS; present phenotype markers such as MHC-II and CD86; are associated with the production of pro-inflammatory cytokines (IL-1β, IL-6, IL-12, IFN-γ, and TNF-α), chemokines (CCL-2, CCL-20) and CXCL-10; are capable of releasing cytotoxic substances (ROS, RNS, NO, EAA) and PGE2 due to the activation of NADPH oxidase, iNOS, as well as expression of COX-2, contributing to the enhanced oxidative stress. Neuroinflammation and oxidative stress interact with each other to engender a vicious cycle, exerting toxic effects on dopaminergic neurons and leading to the exacerbation of the neurodegenerative process. On the other hand, M2 can be induced by IL-4, IL-10, and IL-13; generally present intracellular components (e.g., SOCS3), cell surface markers (SRs, CD206, CD86, and MHC-II); are capable of producing mediators such as anti-inflammatory cytokines (e.g., IL-4, IL-10, and TGF-β), glucocorticoids, neurotrophic factors (e.g., BDNF and IGF-1), and extracellular matrix proteins; exert anti-inflammatory and neurotrophic effects and play vital roles in tissue repair. Notably, activated microglia may exist along a dynamic continuum rather than be simply polarized into two categories, which is regulated by interactions with other cellular elements, including astrocytes, neurons, infiltrating T cells and mast cells. TREM2-DAP12 signaling complex, the CD200-CD200R and the CX3CL1-CX3CR1 axes are considered to be involved in the astrocyte-microglia and neuron-glia cross-talks. Activated mast cells could induce microglial activation via the MAPK signaling pathway. In turn, microglia-derived IL-6 could induce surface TLR2 and TLR4 expression and consequent cytokine release of mast cells, which contribute to the recruitment of immune cells to the injured areas. In addition, microglial activation has been indicated to promote the prion-like behavior of α-syn misfolding and aggregation. In turn, misfolded α-syn act as chemoattractants to direct microglial migration toward damaged neurons, promote the pro-inflammatory microglia, and exert toxic effects on neurons. Dopaminergic neurons in a death process can trigger microglial activation and inflammatory factor production which can promote recruitment of peripheral leucocytes (mainly T cells). In this way, a complex inflammatory network forms and aggravates degeneration of dopaminergic neurons. A variety of agents or approaches might exert neuroprotective effects due to their regulatory roles on microglial activation. BBB, blood-brain barrier; BDNF, brain-derived neurotrophic factor; COX, cyclooxygenase; CXCL, chemokine (C-X-C motif) ligand; DAP12, DNAX activation protein 12; EAA, excitatory amino acids; IFN, interferon; IGF-1, insulin-like growth factor-1; IL, interleukin; iNOS, inducible nitric oxide synthase; LPS, lipopolysaccharide; MAPK, mitogen-activated protein kinase; NADPH, nicotinamide adenine dinucleotide phosphate; NO, nitric oxide; PD, Parkinson’s disease; PGE2, prostaglandin E2; RNS, reactive nitrogen species; ROS, reactive oxygen species; SOCS3, suppressor of cytokine signaling 3; SR, scavenger receptor; TGF, transforming growth factor; TLR, toll-like receptor; TNF, tumor necrosis factor; TREM2, triggering receptor expressed on myeloid cells 2; α-syn, α-synuclein.

Text mining of the figure suggests these Homo sapiens genes: CD86, SOCS3, IL1B, CCL20, CCL2, BDNF, IGF1
